Pathway: XMP biosynthesis via salvage pathway
Organism: Streptococcus pneumoniae (strain Taiwan19F-14)

Class: Purine metabolism

Sub-pathway: XMP from xanthine
Step 1 of 1: Xanthine phosphoribosyltransferase, gene xpt (SPT_1764), UniProt C1CT78, EC 2.4.2.22
  XMP + diphosphate = xanthine + 5-phospho-alpha-D-ribose 1-diphosphate [RHEA:10800]
  Location: Cytoplasm
  Function: Converts the preformed base xanthine, a product of nucleic acid breakdown, to xanthosine 5'-monophosphate (XMP), so it can be reused for RNA or DNA synthesis.
  Evidence for the pathway: by sequence model
